Organism: Escherichia coli K-12
EC: 3.1.1.-
Copies in the complex: 6

## Function
Involved in hydrolase activity. Probably catalyzes the hydrolysis of L-ascorbate-6-P into 3-keto-L-gulonate-6-P. Is essential for L-ascorbate utilization under anaerobic conditions. Also shows phosphodiesterase activity, hydrolyzing phosphodiester bond in the artificial chromogenic substrate bis-p-nitrophenyl phosphate (bis- pNPP).

## Reactions catalysed
L-ascorbate 6-phosphate + Water => 3-keto-L-gulonate 6-phosphate

Enzyme or complex:  L-ascorbate 6-phosphate lactonase (Probable L-ascorbate-6-phosphate lactonase ulaG, ulaG, UniProt P39300)